GTPase
KEGG ortholog K07588
Symbol: MMAA, argK
EC: 3.6.5.-

Pathways
- Cobalamin transport and metabolism (map04980)

Diseases
- Methylmalonic aciduria (H00174)

Genes in model organisms
- Homo sapiens (human): MMAA
- Mus musculus (house mouse): Mmaa
- Caenorhabditis elegans (nematode): mmaa-1
- Escherichia coli K-12 MG1655: argK
- Rattus norvegicus (rat): Mmaa
- Danio rerio (zebrafish): mmaa
- Mycobacterium tuberculosis H37Rv: Rv1496

Cross-references
- COG: COG1703

References
- Takahashi-Iniguez T et al. Human MMAA induces the release of inactive cofactor and restores methylmalonyl-CoA mutase activity through their complex formation. Biochimie 142:191-196 (2017) doi:10.1016/j.biochi.2017.09.012
- Froese DS et al. Sleeping beauty mutase (sbm) is expressed and interacts with ygfd in Escherichia coli. Microbiol Res 164:1-8 (2009) doi:10.1016/j.micres.2008.08.006
